Curated lipid reactions of one Saccharomyces cerevisiae S288c enzyme (SwissLipids):

1. 4-hydroxysphinganine + ATP => phytosphingosine 1-phosphate + H+ + ADP (RHEA:33564)
2. sphinganine + ATP => ADP + sphinganine 1-phosphate + H+ (RHEA:15466)

Together, these records describe LCB4 (Sphingoid long chain base kinase 4, Q12246), Saccharomyces cerevisiae S288c.